KRT14: innate immunity interactions
Curated in InnateDB. Organism: Homo sapiens.

- Aire interacts with KRT14 (physical association; KRT14 dna). chromatin immunoprecipitation assay, epithelial cell, embryonic kidney cell line, PMID 24464130
- Complex of 103 interactors (physical association). anti bait coimmunoprecipitation, peripheral blood, PMID 22278372
- EGR1 interacts with KRT14 (physical association; KRT14 dna). chromatin immunoprecipitation assay, prostate cancer cell line, PMID 19032775
- MBD1 interacts with KRT14 (physical association; KRT14 dna). chromatin immunoprecipitation assay, epithelial cell, embryonic kidney cell line, PMID 24464130